Organism: Homo sapiens
Source: OmniPath curated transcription factor targets

Targets, with the resources that list them (2):
- SMAD7 (SMAD family member 7): CollecTRI, DoRothEA, DoRothEA-A, ExTRI, FANTOM4, HTRI, HTRIdb, TRRUST; PMID 16442497, 23154975
- ADAM12 (ADAM metallopeptidase domain 12): CollecTRI, DoRothEA, TRRUST; PMID 20457602

Transcription factor: SKIL (SKI like proto-oncogene)
